Causal activity model. Organism: Mus musculus.

1. activity of Gpr162 [direct assay: PMID 25275856]
   occurs in: ventral tegmental area [PMID 25275856]

2. activity of Gpr162 [direct assay: PMID 25275856]
   occurs in: amygdala [PMID 25275856]

3. activity of Gpr162 [direct assay: PMID 25275856]
   occurs in: hypothalamus [PMID 25275856]

4. activity of Gpr162 [direct assay: PMID 25275856]
   occurs in: hippocampus [PMID 25275856]

5. activity of Gpr162 [direct assay: PMID 25275856]
   occurs in: GABAergic neuron [PMID 25275856]

Gene products: Gpr162

Model: Gpr162 mouse PMID:25275856